KRTAP12-1: innate immunity interactions
Curated in InnateDB. Organism: Homo sapiens.

KRTAP12-1 interacts with EGR1 (physical association; KRTAP12-1 dna). chromatin immunoprecipitation assay, prostate cancer cell line, PMID 19032775